FANCM: innate immunity interactions
Curated in InnateDB. Organism: Homo sapiens.

- APP interacts with FANCM (physical association). protein array, PMID 21832049